Effects of blue light on flavonoid accumulation linked to the expression of miR393, miR394 and miR395 in longan embryogenic calli
Effects of blue light on flavonoid accumulation linked to the expression of miR393, miR394 and miR395 in longan embryogenic calli. Hansheng Li, et al. PLoS One. 2018;13(1):e0191444. PMC5790225, F14

Flavonoid metabolic pathway genes: DlCHS, DlCHI, DlFLS, DlF3′H, DlDFR, DlLAR; Target genes: DlTIR1-3, DlALMT12, DlAPS1.
